Pathway: L-tryptophan biosynthesis
Organism: Yersinia pestis bv. Antiqua (strain Nepal516)

Class: Amino-acid biosynthesis

Sub-pathway: L-tryptophan from chorismate
Step 2 of 5: Anthranilate phosphoribosyltransferase, gene trpD (YPN_1675), UniProt Q1CJ26, EC 2.4.2.18
  N-(5-phospho-beta-D-ribosyl)anthranilate + diphosphate = 5-phospho-alpha-D-ribose 1-diphosphate + anthranilate [RHEA:11768]
  Cofactors: Mg(2+)
  Function: Catalyzes the transfer of the phosphoribosyl group of 5-phosphorylribose-1-pyrophosphate (PRPP) to anthranilate to yield N-(5'-phosphoribosyl)-anthranilate (PRA).
  Evidence for the pathway: by sequence model
Step 5 of 5: Tryptophan synthase alpha chain, gene trpA (YPN_1672), UniProt Q1CJ29, EC 4.2.1.20
  (1S,2R)-1-C-(indol-3-yl)glycerol 3-phosphate + L-serine = D-glyceraldehyde 3-phosphate + L-tryptophan + H2O [RHEA:10532]
  Evidence for the pathway: by sequence model
Step 5 of 5: Tryptophan synthase beta chain, gene trpB (YPN_1673), UniProt Q1CJ28, EC 4.2.1.20
  (1S,2R)-1-C-(indol-3-yl)glycerol 3-phosphate + L-serine = D-glyceraldehyde 3-phosphate + L-tryptophan + H2O [RHEA:10532]
  Cofactors: pyridoxal 5'-phosphate
  Evidence for the pathway: by sequence model
